PRKAA1 (Homo sapiens): relations recorded in HumanCyc
The pairs below are inferred automatically from reactions and complexes. Any citations are for those, not for the pair itself.

PRKAA1 catalyses a step that follows the step catalysed by OGA [PMID 11788610].